Reaction: NADH (MNXM10) + 2,4-dihydroxybenzoate (MNXM734541) = 2,4-Dihydroxybenzaldehyde (MNXM1100206) + NAD(+) (MNXM8) + H2O (WATER)
Not balanced or not checked.
Compounds:
- NADH (MNXM10; chebi:57945), C21H27N7O14P2, charge -2, SMILES NC(=O)C1=CN([C@@H]2O[C@H](COP(=O)([O-])OP(=O)([O-])OC[C@H]3O[C@@H](N4C=NC5=C4N=CN=C5N)[C@H](O)[C@@H]3O)[C@@H](O)[C@H]2O)C=CC1
- 2,4-dihydroxybenzoate (MNXM734541; chebi:231556), C7H5O4, charge -1, SMILES O=C([O-])C1=C(O)C=C(O)C=C1
- 2,4-Dihydroxybenzaldehyde (MNXM1100206; sabiorkM:31134)
- NAD(+) (MNXM8; chebi:57540), C21H26N7O14P2, charge -1, SMILES NC(=O)C1=CC=C[N+]([C@@H]2O[C@H](COP(=O)([O-])OP(=O)([O-])OC[C@H]3O[C@@H](N4C=NC5=C4N=CN=C5N)[C@H](O)[C@@H]3O)[C@@H](O)[C@H]2O)=C1
- H2O (WATER; mnx:WATER), H2O, charge 0, SMILES [H]O[H]

The same reaction in each source database:
- SABIO-RK: NAD+ + H2O + 2,4-Dihydroxybenzaldehyde = NADH + H+ + 2,4-Dihydroxybenzoate

Names: aldehyde dehydrogenase [NAD(P)(+)]
EC numbers: 1.2.1.5 (aldehyde dehydrogenase [NAD(P)(+)])
Source identifiers: SABIO-RK 15089
MetaNetX MNXR172864
